# Methantheline
KEGG compound C07849

[Properties]
* Formula: C21H26NO3
* Exact mass: 340.1913
* Mol weight: 340.436

[Classification]
* Anatomical Therapeutic Chemical (ATC) classification > A ALIMENTARY TRACT AND METABOLISM > A03 DRUGS FOR FUNCTIONAL GASTROINTESTINAL DISORDERS > A03A DRUGS FOR FUNCTIONAL GASTROINTESTINAL DISORDERS > A03AB Synthetic anticholinergics, quaternary ammonium compounds > A03AB07 Methantheline
* Drug groups > Neuropsychiatric agent > DG01491  Muscarinic cholinergic receptor antagonist > DG00036  Methantheline

[Comment]
* ATC code: A03AB07
* Drug group: DG00036

[Cross-references]
* CAS: 5818-17-7
* PubChem: 10051
* ChEBI: 6817
* NIKKAJI: J8.071C
